Kinetic measurements of one enzymatic reaction
Rhodococcus erythropolis: NDMA-dependent alcohol dehydrogenase (EC 1.1.99.36), P81747. Source: Nicotinoprotein (NADH-containing) alcohol dehydrogenase from Rhodococcus erythropolis DSM 1069: an efficient catalyst for coenzyme-independent oxidation of a broad spectrum of alcohols and the interconversion of alcohols and aldehydes (PMID 10784035).
  - forward direction; rate law Allosteric feedback inhibition; pH 7, 20 °C; Km(Phenylglyoxal) 0.00021 M, Vmax/Km(Phenylglyoxal) 400 s^-1 g^-1, Vmax 8.5e-05 mol s^-1 g^-1, concentration(Veratryl alcohol) 0.001 M, Ki(Phenylglyoxal) 0.0013 M

Reaction: Veratryl alcohol + Phenylglyoxal <-> Veratraldehyde + 2-Hydroxyacetophenone (SABIO-RK)